Caption: Correlation Loading Plots of the Lipids and Transcripts in the O2PLS-DA Model.Lipids are denoted as triangles and transcripts as squares. The location of each variable on the plot is described by the correlation of its joint variance projection with light-specific (x axis) and temperature-specific (y axis) latent variables of the O2PLS-DA model. The gradients are from darkness- to high light–specific responses (left to right) on the x axis and from cold- to heat-specific responses (bottom to top) on the y axis. Each plot shows the distribution of all analyzed variables (small gray symbols), but on each of them a different group is highlighted by magnified and color-coded symbols.(A) Glycerolipids. The total number of double bonds in glycerolipid acyl chains is represented by the color scale from red (six double bonds) to blue (no double bonds). Sum changes of the lipid classes are represented by green arrows. From all plotted lipids, only those with significant correlation (P < 0.01) with one of the latent variables have been plotted.(B) Transcripts of the biosynthesis pathway. Genes belonging to the biosynthesis pathway are highlighted in green. Sum changes of all lipid biochemical pathways are plotted as gray arrows. The sum changes of the biosynthesis pathway are highlighted by a green arrow. The abbreviations for the pathways are as follows: Cutin, cutin biosynthesis; EuP, eukaryotic phospholipid biosynthesis; FA, biosynthesis; FA&TAG deg, and degradation; FAE&Wax, elongation and wax biosynthesis; LT, lipid trafficking; Oxylipin, oxylipin metabolism; P sig, phospholipid signaling; Pro GSP, prokaryotic galactolipid, sulfolipid, and phospholipid metabolism; Sph, sphingolipid biosynthesis; Suberin, suberin biosynthesis; TAG synth, biosynthesis.(C) Genes of prokaryotic and eukaryotic galactolipid, sulfolipid, and phospholipid metabolism pathways.(D) Genes involved in storage oil metabolism.
Paper: Linking Gene Expression and Membrane Lipid Composition of Arabidopsis. Jedrzej Szymanski, et al. Plant Cell. 2014 Mar;26(3):915-928. PMC4001401, F4
Pathway figure: Linking Gene Expression and Membrane Lipid Composition
